Reaction: Heptanal + 2 FAD + 6-carboxyhexanoyl-CoA + 3 H2O = 2 FADH2 + myristoyl-[acyl-carrier protein] + 3 O2
Not balanced or not checked.
Compounds:
- Heptanal (MNXM1093204; biggM:hptal)
- FAD (MNXM1364149; chebi:57692), C27H33N9O15P2, charge 0, SMILES CC1=CC2=C(C=C1C)N(C[C@H](O)[C@H](O)[C@H](O)COP(=O)(O)OP(=O)(O)OC[C@H]1O[C@@H](N3C=NC4=C3N=CN=C4N)[C@H](O)[C@@H]1O)C1=NC(=O)NC(=O)C1=N2
- 6-carboxyhexanoyl-CoA (MNXM727687; chebi:57360), C28H41N7O19P3S, charge -5, SMILES CC(C)(COP(=O)([O-])OP(=O)([O-])OC[C@H]1O[C@@H](N2C=NC3=C2N=CN=C3N)[C@H](O)[C@@H]1OP(=O)([O-])[O-])[C@@H](O)C(=O)NCCC(=O)NCCSC(=O)CCCCCC(=O)[O-]
- H2O (WATER; mnx:WATER), H2O, charge 0, SMILES [H]O[H]
- FADH2 (MNXM1105762; chebi:58307), C27H33N9O15P2, charge -2, SMILES CC1=CC2=C(C=C1C)N(C[C@H](O)[C@H](O)[C@H](O)COP(=O)([O-])OP(=O)([O-])OC[C@H]1O[C@@H](N3C=NC4=C3N=CN=C4N)[C@H](O)[C@@H]1O)C1=C(N2)C(=O)NC(=O)N1
- myristoyl-[acyl-carrier protein] (MNXM728548; chebi:50651), C14H27OS*, charge 0, SMILES [*]SC(=O)CCCCCCCCCCCCC
- O2 (MNXM735438; chebi:15379), O2, charge 0, SMILES O=O

The same reaction in each source database:
- BiGG: 2 Flavin adenine dinucleotide oxidized + 3 H2O H2O + H+ + Pimeloyl-[acyl-carrier protein] + Heptanal = 2 Flavin adenine dinucleotide reduced + Myristoyl-ACP (n-C14:0ACP) + 3 O2 O2

Names: Pimeloyl-[acyl-carrier protein] synthase

Source identifiers: BiGG PIMACPS_m
MetaNetX MNXR160749
